# Graft-versus-host disease - Homo sapiens (human)
KEGG pathway hsa05332
Organism: Homo sapiens (human) (Eukaryotes > Animals > Mammals > Primates)
Class: Human Diseases > Immune disease

Graft-versus-host disease (GVHD) is a lethal complication of allogeneic hematopoietic stem cell transplantation (HSCT) where immunocompetent donor T cells attack the genetically disparate host cells. GVHD pathophysiology can be summerized in a three-step process. Step 1 involves the development of an inflammatory milieu resulting from damage in the host tissues induced by the preparative chemotherapy or radiotherapy regimen. Damaged tissues secrete inflammatory cytokines, including interleukin 1 (IL-1), and tumor necrosis factor (TNF-alpha ). During step 2, antigen-presenting cells (APCs) trigger the activation of donor-derived T cells, which induce further T-cell expansion, induce cytotoxic T lymphocytes (CTL) and natural killer (NK) cells responses and prime additional mononuclear phagocytes to produce TNF-alpha and IL-1. Also, nitric oxide (NO) is produced by activated macrophages, and it may contribute to the tissue damage seen during step 3. During step 3, the effector phase, activated CTL and NK cells mediate cytotoxicity against target host cells through Fas-Fas ligand interactions and perforin-granzyme B.

Interactions and regulation:
Key: -> activation, -| inhibition, => induced expression, =| repressed expression, --- binding, -+- dissociation, ..> indirect effect, -/- lost interaction, ... state change.
FASLG -> FAS
CD80/CD86 -> CD28
HLA-A group (HLA-A, HLA-B, HLA-C, HLA-E, HLA-F, HLA-G) -/- KIR3DL3 group (KIR3DL3, KIR2DL1, KIR2DL2, KIR2DL3, KIR3DL1, KIR3DL2, KIR3DS1, KLRC1, KLRD1, KIR2DL5A, 112268355 [KIR3DL])

Genes:
112268355: killer cell immunoglobulin-like receptor 3DS1-like [K07980]
KIR3DL3 (115653): killer cell immunoglobulin like receptor, three Ig domains and long cytoplasmic tail 3 [K07980]
GZMB (3002): granzyme B [K01353; EC 3.4.21.79]
HLA-A (3105): major histocompatibility complex, class I, A [K06751]
HLA-B (3106): major histocompatibility complex, class I, B [K06751]
HLA-C (3107): major histocompatibility complex, class I, C [K06751]
HLA-DMA (3108): major histocompatibility complex, class II, DM alpha [K06752]
HLA-DMB (3109): major histocompatibility complex, class II, DM beta [K06752]
HLA-DOA (3111): major histocompatibility complex, class II, DO alpha [K06752]
HLA-DOB (3112): major histocompatibility complex, class II, DO beta [K06752]
HLA-DPA1 (3113): major histocompatibility complex, class II, DP alpha 1 [K06752]
HLA-DPB1 (3115): major histocompatibility complex, class II, DP beta 1 [K06752]
HLA-DQA1 (3117): major histocompatibility complex, class II, DQ alpha 1 [K06752]
HLA-DQA2 (3118): major histocompatibility complex, class II, DQ alpha 2 [K06752]
HLA-DQB1 (3119): major histocompatibility complex, class II, DQ beta 1 [K06752]
HLA-DQB2 (3120): major histocompatibility complex, class II, DQ beta 2 [K06752]
HLA-DRA (3122): major histocompatibility complex, class II, DR alpha [K06752]
HLA-DRB1 (3123): major histocompatibility complex, class II, DR beta 1 [K06752]
HLA-DRB3 (3125): major histocompatibility complex, class II, DR beta 3 [K06752]
HLA-DRB4 (3126): major histocompatibility complex, class II, DR beta 4 [K06752]
HLA-DRB5 (3127): major histocompatibility complex, class II, DR beta 5 [K06752]
HLA-E (3133): major histocompatibility complex, class I, E [K06751]
HLA-F (3134): major histocompatibility complex, class I, F [K06751]
HLA-G (3135): major histocompatibility complex, class I, G [K06751]
IFNG (3458): interferon gamma [K04687]
FAS (355): Fas cell surface death receptor [K04390]
IL1A (3552): interleukin 1 alpha [K04383]
IL1B (3553): interleukin 1 beta [K04519]
IL2 (3558): interleukin 2 [K05429]
FASLG (356): Fas ligand [K04389]
IL6 (3569): interleukin 6 [K05405]
KIR2DL1 (3802): killer cell immunoglobulin like receptor, two Ig domains and long cytoplasmic tail 1 [K07981]
KIR2DL2 (3803): killer cell immunoglobulin like receptor, two Ig domains and long cytoplasmic tail 2 [K07981]
KIR2DL3 (3804): killer cell immunoglobulin like receptor, two Ig domains and long cytoplasmic tail 3 [K07981]
KIR3DL1 (3811): killer cell immunoglobulin like receptor, three Ig domains and long cytoplasmic tail 1 [K07980]
KIR3DL2 (3812): killer cell immunoglobulin like receptor, three Ig domains and long cytoplasmic tail 2 [K07980]
KIR3DS1 (3813): killer cell immunoglobulin like receptor, three Ig domains and short cytoplasmic tail 1 [K07980]
KLRC1 (3821): killer cell lectin like receptor C1 [K06541]
KLRD1 (3824): killer cell lectin like receptor D1 [K06516]
PRF1 (5551): perforin 1 [K07818]
KIR2DL5A (57292): killer cell immunoglobulin like receptor, two Ig domains and long cytoplasmic tail 5A [K24232]
TNF (7124): tumor necrosis factor [K03156]
CD28 (940): CD28 molecule [K06470]
CD80 (941): CD80 molecule [K05412]
CD86 (942): CD86 molecule [K05413]

Compounds on the reference map, across all species:
Lipopolysaccharide; Nitric oxide

Diseases:
Graft-versus-host disease (H00084)

Related pathways:
Cytokine-cytokine receptor interaction; Apoptosis; Cell adhesion molecule (CAM) interaction; Antigen processing and presentation; Toll-like receptor signaling pathway; Natural killer cell mediated cytotoxicity; T cell receptor signaling pathway

References:
Ferrara JL and Reddy P. Pathophysiology of graft-versus-host disease. Semin Hematol 43:3-10 (2006) doi:10.1053/j.seminhematol.2005.09.001
Reddy P. Pathophysiology of acute graft-versus-host disease. Hematol Oncol 21:149-61 (2003) doi:10.1002/hon.716
Sun Y et al. Pathophysiology of acute graft-versus-host disease: recent advances. Transl Res 150:197-214 (2007) doi:10.1016/j.trsl.2007.06.003
Jaksch M and Mattsson J. The pathophysiology of acute graft-versus-host disease. Scand J Immunol 61:398-409 (2005) doi:10.1111/j.1365-3083.2005.01595.x
Vogelsang GB et al. Pathogenesis and treatment of graft-versus-host disease after bone marrow transplant. Annu Rev Med 54:29-52 (2003) doi:10.1146/annurev.med.54.101601.152339
Reddy P and Ferrara JL. Immunobiology of acute graft-versus-host disease. Blood Rev 17:187-94 (2003) doi:10.1016/S0268-960X(03)00009-2
Blazar BR and Murphy WJ. Bone marrow transplantation and approaches to avoid graft-versus-host disease (GVHD). Philos Trans R Soc Lond B Biol Sci 360:1747-67 (2005) doi:10.1098/rstb.2005.1701
Couriel D et al. Acute graft-versus-host disease: pathophysiology, clinical manifestations, and management. Cancer 101:1936-46 (2004) doi:10.1002/cncr.20613
Jacobsohn DA and Vogelsang GB. Acute graft versus host disease. Orphanet J Rare Dis 2:35 (2007) doi:10.1186/1750-1172-2-35
